FOSL1: innate immunity interactions
Curated in InnateDB. Organism: Homo sapiens.

- ELF1 interacts with FOSL1 (physical association). anti bait coimmunoprecipitation, T cell, peripheral blood mononuclear cell, PMID 7648395
- FOSL1 interacts with MMP1 (physical association; MMP1 dna). unspecified method, PMID 9204924; electrophoretic mobility supershift assay, monocyte, peripheral blood mononuclear cell, PMID 18802113
- FOSL1 physically interacts with IL11 (physical interaction). electrophoretic mobility supershift assay, alveolar cell, PMID 9488674
- REL interacts with FOSL1 (physical association; FOSL1 dna). chromatin immunoprecipitation assay, squamous epithelial cell, head and neck squamous cell carcinoma cell line, PMID 27132513
- TP63 interacts with FOSL1 (physical association; FOSL1 dna). chromatin immunoprecipitation assay, squamous epithelial cell, head and neck squamous cell carcinoma cell line, PMID 27132513
- TP73 interacts with FOSL1 (physical association; FOSL1 dna). chromatin immunoprecipitation assay, squamous epithelial cell, head and neck squamous cell carcinoma cell line, PMID 27132513